Relations of Homo sapiens SPATA7 in Comparative Toxicogenomics Database, through Pathway Commons
Gene-to-gene relations here were derived automatically, often by joining two papers through a shared chemical. They need not mean that one gene acts on the other.

SPATA7 has its expression controlled by NOG [PMID 27188386].
SPATA7 is affected by 17beta-estradiol [PMID 21185374]; 5-aza-2'-deoxycytidine [PMID 23300844]; Enterolactone [PMID 19167446]; N(alpha)-methyl-L-tryptophan [PMID 31054353]; Resveratrol [PMID 19167446, 23557933]; acrylamide [PMID 32763439]; aflatoxin B1 [PMID 21641981, 30157460]; all-trans-retinoic acid [PMID 33167477]; benzo[a]pyrene [PMID 30157460]; cisplatin [PMID 23300844, 27392435]; cobalt dichloride [PMID 20105288]; copper(II) sulfate [PMID 19549813]; coumestrol [PMID 19167446]; cytarabine [PMID 21198554]; dicrotophos [PMID 28302478]; dorsomorphin [PMID 27188386]; doxorubicin [PMID 29803840]; ethyl methanesulfonate [PMID 23649840]; formaldehyde [PMID 23649840]; melphalan [PMID 22363485]; methyl methanesulfonate [PMID 23649840]; methylmercury chloride [PMID 28001369]; nickel atom [PMID 25583101]; ochratoxin A [PMID 22124623]; paracetamol [PMID 22230336].
SPATA7 is affected by phenylmercury acetate [PMID 26272509, 27188386]; sodium arsenite [PMID 34032870]; testosterone [PMID 33359661]; trichostatin A [PMID 26272509, 27188386]; valproic acid [PMID 23179753, 27188386, 29154799]; zoledronic acid [PMID 20977926].